The Bacteriocin 41 Immunity Protein (Bac41IP) Family (TC 9.B.91)

Transporter Classification Database family. Class 9: Incompletely Characterized Transport Systems; subclass 9.B: Putative transport proteins.

The conjugative plasmid pYI14 (61 kbp) from Enterococcus faecalis YI714, confers a pheromone response on its host and encodes bacteriocin 41 (bac41). Bacteriocin 41 (Bac41) only showed activity against E.faecalis. The determinant was located in a 6.6-kbp region with six open reading frames (ORFs) designated ORF7 (bacL1) ORF8 (bacL2), ORF9, ORF10, ORF11 (bacA), and ORF12 (bacI). They are aligned in this order and oriented in the same direction. ORFs bacL1, bacL2, bacA, and bacI are essential for expression of the bacteriocin in E. faecalis Extracellular complementation of bacteriocin expression was possible for bacL1 and -L2 and bacA mutants. bacL1 and -L2 and bacA encoded bacteriocin component L and activator component A, respectively. The products of these genes are secreted into the culture medium and extracellularly complement bacteriocin expression. bacI encoded immunity, providing the host with resistance to its own bacteriocin activity. The bacL1-encoded protein had significant homology with lytic enzymes that attack the gram-positive bacterial cell wall. Sequence data for the deduced bacL1-encoded protein suggested that it has a domain structure consisting of an N-terminal signal peptide, a second domain with the enzymatic activity, and a third domain with a three-repeat structure directing the proenzyme to its cell surface receptor.